Organism: Arabidopsis thaliana (Mouse-ear cress)

Sub-pathway: glycine from 2-phosphoglycolate
Step 2 of 3: Glycolate oxidase 1, gene GLO1 (At3g14420), UniProt Q9LRR9, EC 1.1.3.15
  glycolate + O2 => glyoxylate + H2O2 [RHEA:25311] PMID:25416784
  Cofactors: FMN
  Location: Peroxisome
  Evidence for the pathway: curator inference (PMID:25416784)
Step 2 of 3: Glycolate oxidase 2, gene GLO2 (At3g14415), UniProt Q9LRS0, EC 1.1.3.15
  glycolate + O2 => glyoxylate + H2O2 [RHEA:25311] PMID:21828292, PMID:25416784
  a (2S)-2-hydroxycarboxylate + O2 => a 2-oxocarboxylate + H2O2 [RHEA:16789] PMID:21828292, PMID:25416784
  (S)-lactate + O2 => pyruvate + H2O2 [RHEA:55868] PMID:21828292
  Cofactors: FMN
  Location: Peroxisome
  Evidence for the pathway: curator inference (PMID:21828292, PMID:25416784)
Step 2 of 3: Glycolate oxidase 3, gene GLO5 (At4g18360), UniProt O49506, EC 1.1.3.15
  glycolate + O2 => glyoxylate + H2O2 [RHEA:25311]
  Cofactors: FMN
  Location: Peroxisome
  Evidence for the pathway: by similarity

Sub-pathway: 3-phospho-D-glycerate from glycine
Step 3 of 4: Glycerate dehydrogenase HPR, peroxisomal, gene HPR (At1g68010), UniProt Q9C9W5, EC 1.1.1.29
  (R)-glycerate + NAD(+) = 3-hydroxypyruvate + NADH + H(+) [RHEA:17905] PMID:18952776, PMID:19529821
  Regulation: Slightly inhibited by oxalate.
  Location: Peroxisome
Step 4 of 4: D-glycerate 3-kinase, chloroplastic, gene GLYK (At1g80380), UniProt Q944I4, EC 2.7.1.31
  (R)-glycerate + ATP = (2R)-3-phosphoglycerate + ADP + H(+) [RHEA:23516] PMID:15980259
  Location: [Isoform 1]: Plastid, chloroplast. [Isoform 3]: Cytoplasm
  Evidence for the pathway: curator inference

Pathway: photorespiration (photosynthesis) in Arabidopsis thaliana (Mouse-ear cress).
